MNXR168978: reaction in the MetaNetX namespace

Reaction: [DsrC protein]-dithiol + 2 AH2 + sulfite = [DsrC protein]-S-sulfanyl-L-cysteine/L-cysteine + 2 A + 3 H2O
Not balanced or not checked.
Compounds:
- [DsrC protein]-dithiol (MNXM1090353; rheaG:11723)
- AH2 (MNXM1105763; chebi:17499), H4*, charge 0, SMILES [H][*]([H])([H])[H]
- sulfite (MNXM726339; chebi:17359), O3S, charge -2, SMILES O=S([O-])[O-]
- [DsrC protein]-S-sulfanyl-L-cysteine/L-cysteine (MNXM1090354; rheaG:11724)
- A (MNXM35; chebi:13193), H4*, charge 0, SMILES [H][*]([H])([H])[H]
- H2O (WATER; mnx:WATER), H2O, charge 0, SMILES [H]O[H]

The same reaction in each source database:
- Rhea 47016: [DsrC protein]-S-sulfanyl-L-cysteine/L-cysteine + 2 A + 3 H2O = [DsrC protein]-dithiol + sulfite + 2 AH2 + 2 H(+)
